A KEGG ortholog group

Pathways:
Lipopolysaccharide biosynthesis (map00540)

Functional classification:
KEGG Orthology (KO) > Brite Hierarchies > Protein families: metabolism > Lipopolysaccharide biosynthesis proteins
Lipopolysaccharide biosynthesis proteins > Core region

The ortholog described above: UDP-glucose:(glucosyl)LPS alpha-1,2-glucosyltransferase
KEGG ortholog K24623
Symbol: waaH
EC: 2.4.1.-

Cross-references:
CAZy: GT52

References:
Kaniuk NA et al. Molecular diversity of the genetic loci responsible for lipopolysaccharide core oligosaccharide assembly within the genus Salmonella. Mol Microbiol 46:1305-18 (2002) doi:10.1046/j.1365-2958.2002.03243.x
